cis-hexadec-7-enoate (cpd16618) in ModelSEED biochemistry

Formed in:
- H2O + cis-hexadec-7-enoyl-acp <=> ACP + cis-hexadec-7-enoate (rxn12320)
- H2O + cis-hexadec-7-enoyl-coa <=> CoA + cis-hexadec-7-enoate (rxn12321)
- H+ [outside] + cis-hexadec-7-enoate [third compartment] <=> H+ [inside] + cis-hexadec-7-enoate [inside] (rxn12389)
Consumed in:
- ATP + CoA + cis-hexadec-7-enoate <=> PPi + AMP + cis-hexadec-7-enoyl-coa (rxn12276)
- 0.28 Palmitate + 0.09 Oleate + 0.056 Myristic acid + 0.574 cis-hexadec-7-enoate <=> 0.2556 generic fatty acid chain for free molecules (mass) (rxn12304)
- 0.717 Palmitate + 0.149 Oleate + 0.06 ocdca + 0.022 Myristic acid + 0.052 cis-hexadec-7-enoate <=> generic fatty acid chain of triacylglycerol (rxn12344)
- 0.24 Palmitate + 0.445 Oleate + 0.315 cis-hexadec-7-enoate <=> generic fatty acid chain coming from wax ester degradation (rxn12351)